Valyl-tRNA synthetase (valS, PA3834); also called Valine--tRNA ligase, ValRS

Organism: Pseudomonas aeruginosa PAO1
Location: Cytoplasm
General function: Involved in nucleotide binding
Specific function: Catalyzes the attachment of valine to tRNA(Val). As ValRS can inadvertently accommodate and process structurally similar amino acids such as threonine, to avoid such errors, it has a "posttransfer" editing activity that hydrolyzes mischarged Thr-tRNA(Val) in a tRNA-dependent manner

Pathways:
Aminoacyl-tRNA biosynthesis (pae00970); Valine, leucine and isoleucine biosynthesis (pae00290)

Reactions:
L-Valine + Adenosine triphosphate + Hydrogen ion + tRNA(Val) => Adenosine monophosphate + Pyrophosphate + L-Valyl-tRNA(Val)
a tRNAval + L-valine + ATP + H+ => an L-valyl-[tRNAval] + AMP + diphosphate

Metabolites:
Adenosine monophosphate; Adenosine triphosphate; Hydrogen ion; L-Valine; L-Valyl-tRNA(Val); Pyrophosphate

Gene Ontology:
Component: cell part; cytoplasm; intracellular part
Function: adenyl nucleotide binding; adenyl ribonucleotide binding; aminoacyl-tRNA ligase activity; ATP binding; binding; catalytic activity; ligase activity; ligase activity, forming aminoacyl-tRNA and related compounds; ligase activity, forming carbon-oxygen bonds; nucleoside binding; nucleotide binding; purine nucleoside binding; valine-tRNA ligase activity
Process: biosynthetic process; cellular macromolecule biosynthetic process; cellular macromolecule metabolic process; macromolecule biosynthetic process; macromolecule metabolic process; metabolic process; ncRNA metabolic process; RNA metabolic process; translation; tRNA aminoacylation; tRNA aminoacylation for protein translation; tRNA metabolic process; valyl-tRNA aminoacylation